Thiomorpholine-carboxylate dehydrogenase (gene CRYM, UniProt Q14894, HMDBP11649, locus 16p12.2); also called Mu-crystallin homolog, NADP-regulated thyroid-hormone-binding protein, ketimine reductase

Organism: Homo sapiens
EC: 1.5.1.25, 1.5.1.1
Specific function: Specifically catalyzes the reduction of imine bonds in brain substrates that may include cystathionine ketimine (CysK) and lanthionine ketimine (LK). Binds thyroid hormone which is a strong reversible inhibitor. Presumably involved in the regulation of the free intracellular concentration of triiodothyronine and access to its nuclear receptors.
Domains: OCD_Mu_crystall (PF02423)

Reactions
Thiomorpholine 3-carboxylate + NAD(P)(+) = 3,4-dehydro-thiomorpholine-3-carboxylate + NAD(P)H (experimental data)

Associated metabolites
Thiomorpholine 3-carboxylate; Lanthionine

Gene Ontology
Biological process: thyroid hormone transport; thyroid hormone metabolic process; negative regulation of transcription from RNA polymerase II promoter; sensory perception of sound
Cellular component: nucleus; plasma membrane; mitochondrion; cytoplasm
Molecular function: transcription corepressor activity; thiomorpholine-carboxylate dehydrogenase activity; protein homodimerization activity; thyroid hormone binding; NADP binding